Pathway figure: Metabolite Regulatory Interactions Control Plant Respiratory Metabolism via Target of Rapamycin (TOR) Kinase Activation
Paper: Metabolite Regulatory Interactions Control Plant Respiratory Metabolism via Target of Rapamycin (TOR) Kinase Activation. Brendan M. O’Leary, et al. Plant Cell. 2020 Mar;32(3):666-682. PMC7054028, Figure 9
Automatic matches of the figure's words to Homo sapiens gene names (unchecked): CRTC1, DLAT, DLD, PDHA1, PDHA2, PDHB, PDHX, PYCR1

Caption: Hypothetical Model of TOR Kinase Function in the Regulation of Pro Metabolism and Amino Acid Respiration in General.(A) Regulation of Pro metabolism.(B) Amino acid respiration in general.Amino acids activate the plant TOR pathway by yet-undiscovered mechanisms. Activation of TOR inhibits amino acid catabolism and respiration by targeting the expression of amino acid catabolic genes, consistent with previous transcriptomic results. At the same time, TOR activation promotes anabolic pathways, partly via S6K phosphorylation, as a metabolic destination for amino acids. In this way, the presence of amino acids contributes to an overall signal of nutrient abundance in mature leaves.
